APOC2 (apolipoprotein C-II)
Signalling relations curated in SPIKE. Organism: Homo sapiens.

- Upstream: HNF4A regulates (effect not stated) APOC2 by transcription regulation [Kardassis 1998, PMID 9651383]